Pathway figure: Postconditioning with Irisin Attenuates Lung Ischemia/Reperfusion Injury by Suppressing Ferroptosis via Induction of the Nrf2/HO-1 Signal Axis
Paper: Postconditioning with Irisin Attenuates Lung Ischemia/Reperfusion Injury by Suppressing Ferroptosis via Induction of the Nrf2/HO-1 Signal Axis. Yun Wang, et al. Oxid Med Cell Longev. 2022;2022:9911167. PMC8906956, F8
Text mining of the figure suggests these Homo sapiens genes: SLC3A2, SLC7A11, GPX4
Text mining of the figure suggests these Mus musculus genes: Slc3a2, Slc7a11, Gpx4

Caption: This graphic is intended to illustrate the role of the Nrf2/HO-1 signaling pathway in irisin's protection against lung I/R-induced ferroptosis. Lung I/R results in an accumulation of iron and lipid peroxidation, mitochondrial dysfunction, and a decrease in antioxidation systems such as GPX4 and glutathione, implying a role for ferroptosis in the pathogenesis of LIRI. Irisin substantially decreased ferroptosis, relieved LIRI, and enhanced mitochondrial function by activating the Nrf2/HO-1 signaling axis. Ferrostatin-1 (Fer-1), a ferroptosis inhibitor, and Fe-citrate (Fe), a ferroptosis inducer, may attenuate or accelerate ferroptosis in lung I/R injury, respectively.
